(5Z)-dodecenoate biosynthesis I (MetaCyc pathway; reactions matched in BKMS-react)

1. a trans-dec-2-enoyl-[acyl-carrier protein] = a cis-dec-3-enoyl-[acyl-carrier protein]
   enzyme: trans-2-decenoyl-[acyl-carrier protein] isomerase (EC 5.3.3.14) [Escherichia coli K-12 fabA]
   note: natural substrates
   ids: KEGG R07639; MetaCyc 5.3.3.14-RXN; BRENDA BR48706
2. (3R)-3-hydroxydecanoyl-[acyl-carrier protein] = 2-decenoyl-[acyl-carrier protein] + H2O
   enzyme:  (EC 2.3.1); fatty-acid synthase system (EC 2.3.1.85) [Homo sapiens FASN; Mus musculus Fasn]; fatty-acyl-CoA synthase system (EC 2.3.1.86) [Saccharomyces cerevisiae S288C FAS1, FAS2];  (EC 4.2.1); 3-hydroxyacyl-[acyl-carrier-protein] dehydratase (EC 4.2.1.59) [Homo sapiens FASN, HTD2; Mus musculus Fasn; Saccharomyces cerevisiae S288C FAS1; Escherichia coli K-12 fabA, fabZ; Arabidopsis thaliana MTHD; Bacillus subtilis subsp. subtilis str. 168 fabZ]
   note: This enzyme is different from EC 4.2.1.60, since the later is specific for C10 chain length, and is used in the synthesis of unsaturated fatty acids, while this enzyme accepts a broad substrate range and is used in the synthesis of saturated fatty acids.; natural substrates
   ids: KEGG R04535; MetaCyc RXN-9655; BRENDA BS2050
3. (3Z)-dec-3-enoyl-[acp] + malonyl-[acp] + H+ = (5Z)-3-oxododec-5-enoyl-[acp] + soluble [acyl-carrier protein] + CO2
   enzyme: beta-ketoacyl-[acyl-carrier-protein] synthase II (EC 2.3.1.179) [Escherichia coli K-12 fabF; Bacillus subtilis subsp. subtilis str. 168 fabF]; beta-ketoacyl-[acyl-carrier-protein] synthase I (EC 2.3.1.41) [Homo sapiens FASN, OXSM; Mus musculus Fasn, Oxsm; Saccharomyces cerevisiae S288C CEM1, FAS2; Escherichia coli K-12 fabB; Arabidopsis thaliana KAS1, KAS2, KAS]
   note: natural substrates, generic, protein
   ids: MetaCyc RXN0-2141
4. (3R,5Z)-3-hydroxydodec-5-enoyl-[acp] + NADP+ = (5Z)-3-oxododec-5-enoyl-[acp] + NADPH + H+
   enzyme: 3-oxoacyl-[acyl-carrier-protein] reductase (EC 1.1.1.100) [Homo sapiens CBR4, FASN; Mus musculus Cbr4, Fasn; Saccharomyces cerevisiae S288C OAR1, FAS2; Escherichia coli K-12 fabG; Arabidopsis thaliana At1g24360; Bacillus subtilis subsp. subtilis str. 168 fabG]
   note: natural substrates
   ids: MetaCyc RXN0-2142
5. (3R,5Z)-3-hydroxydodec-5-enoyl-[acp] = H2O + (2E,5Z)-dodeca-3,5-dienoyl-[acp]
   enzyme: 3-hydroxyacyl-[acyl-carrier-protein] dehydratase (EC 4.2.1.59) [Homo sapiens FASN, HTD2; Mus musculus Fasn; Saccharomyces cerevisiae S288C FAS1; Escherichia coli K-12 fabA, fabZ; Arabidopsis thaliana MTHD; Bacillus subtilis subsp. subtilis str. 168 fabZ]
   note: natural substrates
   ids: MetaCyc RXN0-2144
6. NAD+ + (5Z)-dodec-5-enoyl-[acp] = (2E,5Z)-dodeca-3,5-dienoyl-[acp] + NADH + H+
   enzyme: enoyl-[acyl-carrier-protein] reductase (NADH) (EC 1.3.1.9) [Saccharomyces cerevisiae S288C FAS1; Escherichia coli K-12 fabI; Arabidopsis thaliana MOD1; Bacillus subtilis subsp. subtilis str. 168 fabI]
   note: natural substrates
   ids: MetaCyc RXN0-2145
Gene names in square brackets are Swiss-Prot proteins with that EC number.